Type: peptide

Targets:
epidermal growth factor receptor [EGFR] (binding, non-selective; human)
erb-b2 receptor tyrosine kinase 4 [ERBB4] (non-selective; human)

Ligand: epiregulin